Curated chemical-gene interactions, Comparative Toxicogenomics Database
Organism: Homo sapiens

Effects on cell and tissue processes:
- Atropine inhibits the reaction [[Pancuronium co-treated with the compound] results in increased regulation of blood pressure], in Blood Vessels (PMID 6113039)
- [Pancuronium co-treated with the compound] results in increased regulation of blood pressure, in Blood Vessels (PMID 6113039)
- the compound results in decreased regulation of heart rate, in Heart (PMID 6113039)

Compound: fluroxene (MeSH C084587)
